Organism: Homo sapiens
Source: Surfaceome, subclasses

Members (7):
CORIN, FURIN, RHBDL2, TMPRSS13, TMPRSS15, TMPRSS5, TMPRSS6

Category: 3.4.21